Pathway: lipoprotein biosynthesis (diacylglyceryl transfer)
Organism: Paramagnetospirillum magneticum (strain ATCC 700264 / AMB-1) (Magnetospirillum magneticum)

Class: Protein modification

Member: Phosphatidylglycerol--prolipoprotein diacylglyceryl transferase, gene lgt (amb0595), UniProt Q2W9S6, EC 2.5.1.145
  L-cysteinyl-[prolipoprotein] + a 1,2-diacyl-sn-glycero-3-phospho-(1'-sn-glycerol) = an S-1,2-diacyl-sn-glyceryl-L-cysteinyl-[prolipoprotein] + sn-glycerol 1-phosphate + H(+) [RHEA:56712]
  Location: Cell inner membrane; Multi-pass membrane protein
  Evidence for the pathway: by sequence model
